dapagliflozin (part 1 of 2)
Rattus norvegicus, Comparative Toxicogenomics Database, MeSH C529054

Dapagliflozin results in increased expression of protein:
- Stat3 (PMID 35438302)

Interactions in context:
- [dapagliflozin co-treated with Atorvastatin] inhibits the reaction [[Dietary Fats co-treated with Fructose] results in increased expression of ACTA2 protein] (PMID 34939712)
- dapagliflozin inhibits the reaction [[Streptozocin co-treated with Fructose] results in increased expression of ACTA2 protein] (PMID 30551545)
- Metformin promotes the reaction [dapagliflozin inhibits the reaction [[Streptozocin co-treated with Fructose] results in increased expression of ACTA2 protein]] (PMID 30551545)
- dapagliflozin inhibits the reaction [IL1B protein results in increased expression of ADAMTS5 protein] (PMID 37741535)
- [SRT1460 co-treated with dapagliflozin] inhibits the reaction [IL1B protein results in increased expression of ADAMTS5 protein] (PMID 37741535)
- dapagliflozin inhibits the reaction [Trinitrobenzenesulfonic Acid results in increased expression of AGER protein] (PMID 33412153)
- [dapagliflozin co-treated with Atorvastatin] inhibits the reaction [[Fructose co-treated with Dietary Fats] results in decreased expression of AKT1 protein] (PMID 32259528)
- [dapagliflozin co-treated with Vildagliptin] inhibits the reaction [Dietary Fats results in decreased phosphorylation of AKT1 protein] (PMID 28807765)
- dapagliflozin inhibits the reaction [Arsenic Trioxide results in increased phosphorylation of AKT1 protein] (PMID 38070468)
- dapagliflozin inhibits the reaction [[Dietary Fats co-treated with Streptozocin] results in decreased phosphorylation of AKT1 protein] (PMID 34391751)
- dapagliflozin inhibits the reaction [Dietary Fats results in decreased phosphorylation of AKT1 protein] (PMID 28807765)
- dapagliflozin inhibits the reaction [Arsenic Trioxide results in decreased expression of ALB protein] (PMID 38070468)
- dapagliflozin inhibits the reaction [IL1B protein results in increased expression of ATF4 mRNA] (PMID 37741535)
- [dapagliflozin co-treated with Atorvastatin] inhibits the reaction [[Dietary Fats co-treated with Fructose] results in increased expression of ATF6 protein] (PMID 34939712)
- dapagliflozin inhibits the reaction [Doxorubicin results in increased expression of ATG5 mRNA] (PMID 38997059)
- dapagliflozin inhibits the reaction [Dietary Fats results in increased expression of BAX protein] (PMID 28807765)
- dapagliflozin inhibits the reaction [Doxorubicin results in increased expression of BAX protein] (PMID 35438302)
- dapagliflozin inhibits the reaction [IL1B protein results in increased expression of BAX protein] (PMID 37741535)
- dapagliflozin promotes the reaction [Trinitrobenzenesulfonic Acid results in increased expression of BAX protein] (PMID 33412153)
- [SRT1460 co-treated with dapagliflozin] inhibits the reaction [IL1B protein results in increased expression of BAX protein] (PMID 37741535)
- [Thapsigargin co-treated with dapagliflozin] inhibits the reaction [IL1B protein results in increased expression of BAX protein] (PMID 37741535)
- [Vildagliptin co-treated with dapagliflozin] inhibits the reaction [Dietary Fats results in increased expression of BAX protein] (PMID 28807765)
- [Atorvastatin co-treated with dapagliflozin] inhibits the reaction [[Fructose co-treated with Dietary Fats] results in decreased expression of BCL2 protein] (PMID 32259528)
- [dapagliflozin co-treated with Vildagliptin] inhibits the reaction [Dietary Fats results in decreased expression of BCL2 protein] (PMID 28807765)
- dapagliflozin inhibits the reaction [Dietary Fats results in decreased expression of BCL2 protein] (PMID 28807765)
- dapagliflozin inhibits the reaction [Doxorubicin results in decreased expression of BCL2 mRNA] (PMID 38997059)
- dapagliflozin inhibits the reaction [Doxorubicin results in decreased expression of BCL2 protein] (PMID 35438302)
- dapagliflozin inhibits the reaction [[Fructose co-treated with Dietary Fats] results in decreased expression of BCL2 protein] (PMID 32259528)
- dapagliflozin inhibits the reaction [IL1B protein results in decreased expression of BCL2 protein] (PMID 37741535)
- dapagliflozin inhibits the reaction [Streptozocin results in decreased expression of BCL2 mRNA] (PMID 37352119)
- dapagliflozin inhibits the reaction [Trinitrobenzenesulfonic Acid results in decreased expression of BCL2 protein] (PMID 33412153)
- [SRT1460 co-treated with dapagliflozin] inhibits the reaction [IL1B protein results in decreased expression of BCL2 protein] (PMID 37741535)
- STAT3 protein promotes the reaction [dapagliflozin inhibits the reaction [Doxorubicin results in decreased expression of BCL2 protein]] (PMID 35438302)
- dapagliflozin affects the reaction [Streptozocin results in decreased expression of BECN1 mRNA] (PMID 37352119)
- dapagliflozin inhibits the reaction [Colistin results in increased expression of BECN1 protein] (PMID 33882723)
- dapagliflozin promotes the reaction [Trinitrobenzenesulfonic Acid results in increased expression of BECN1 protein] (PMID 33412153)
- taxifolin promotes the reaction [dapagliflozin inhibits the reaction [Colistin results in increased expression of BECN1 protein]] (PMID 33882723)
- [dapagliflozin co-treated with Atorvastatin] inhibits the reaction [[Dietary Fats co-treated with Fructose] results in increased expression of CASP1 protein] (PMID 34939712)
- dapagliflozin inhibits the reaction [[Dietary Fats co-treated with Fructose] results in increased expression of CASP1 protein] (PMID 34939712)
- dapagliflozin inhibits the reaction [Colistin results in increased activity of CASP3 protein] (PMID 33882723)
- dapagliflozin inhibits the reaction [Doxorubicin results in increased expression of CASP3 protein] (PMID 38997059)
- dapagliflozin inhibits the reaction [Doxorubicin results in increased expression of CASP3 protein modified form] (PMID 35438302)
- dapagliflozin inhibits the reaction [IL1B protein results in increased cleavage of CASP3 protein] (PMID 37741535)
- dapagliflozin inhibits the reaction [Trinitrobenzenesulfonic Acid results in increased activity of and results in increased cleavage of CASP3 protein] (PMID 33412153)
- [SRT1460 co-treated with dapagliflozin] inhibits the reaction [IL1B protein results in increased cleavage of CASP3 protein] (PMID 37741535)
- SRT1460 promotes the reaction [dapagliflozin inhibits the reaction [IL1B protein results in increased cleavage of CASP3 protein]] (PMID 37741535)
- taxifolin promotes the reaction [dapagliflozin inhibits the reaction [Colistin results in increased activity of CASP3 protein]] (PMID 33882723)
- dapagliflozin inhibits the reaction [[Streptozocin co-treated with Fructose] results in increased expression of CASP7 protein] (PMID 30551545)
- dapagliflozin promotes the reaction [Metformin inhibits the reaction [[Streptozocin co-treated with Fructose] results in increased expression of CASP7 protein]] (PMID 30551545)
- Metformin promotes the reaction [dapagliflozin inhibits the reaction [[Streptozocin co-treated with Fructose] results in increased expression of CASP7 protein]] (PMID 30551545)
- dapagliflozin inhibits the reaction [Streptozocin results in decreased expression of CAT protein] (PMID 37352119)
- [dapagliflozin co-treated with Atorvastatin] inhibits the reaction [[Dietary Fats co-treated with Fructose] results in increased expression of CCL2 protein] (PMID 34939712)
- dapagliflozin inhibits the reaction [[Streptozocin co-treated with Fructose] results in increased expression of and results in increased secretion of CCL2 protein] (PMID 30551545)
- [Atorvastatin co-treated with dapagliflozin] inhibits the reaction [[Fructose co-treated with Dietary Fats] results in increased expression of CD36 protein] (PMID 32259528)
- dapagliflozin inhibits the reaction [[Fructose co-treated with Dietary Fats] results in increased expression of CD36 protein] (PMID 32259528)
- [dapagliflozin co-treated with Atorvastatin] inhibits the reaction [[Dietary Fats co-treated with Fructose] results in decreased expression of CDH1 protein] (PMID 34939712)
- dapagliflozin inhibits the reaction [[Dietary Fats co-treated with Fructose] results in decreased expression of CDH1 protein] (PMID 34939712)
- [Atorvastatin co-treated with dapagliflozin] inhibits the reaction [[Fructose co-treated with Dietary Fats] results in increased expression of CYCS protein] (PMID 32259528)
- dapagliflozin inhibits the reaction [Colistin results in increased expression of CYCS protein] (PMID 33882723)
- [taxifolin co-treated with dapagliflozin] inhibits the reaction [Colistin results in increased expression of CYCS protein] (PMID 33882723)
- dapagliflozin inhibits the reaction [IL1B protein results in increased expression of DDIT3 mRNA] (PMID 37741535)
- dapagliflozin inhibits the reaction [IL1B protein results in increased expression of DDIT3 protein] (PMID 37741535)
- dapagliflozin inhibits the reaction [IL1B protein results in increased expression of EIF2A mRNA] (PMID 37741535)
- dapagliflozin inhibits the reaction [IL1B protein results in increased expression of EIF2AK3 mRNA] (PMID 37741535)
- Thapsigargin inhibits the reaction [dapagliflozin inhibits the reaction [IL1B protein results in increased expression of EIF2AK3 mRNA]] (PMID 37741535)
- dapagliflozin inhibits the reaction [[Dietary Fats co-treated with Streptozocin] results in decreased expression of EPO protein] (PMID 34391751)
- [Atorvastatin co-treated with dapagliflozin] inhibits the reaction [[Fructose co-treated with Dietary Fats] results in increased expression of FASN protein] (PMID 32259528)
- dapagliflozin inhibits the reaction [[Fructose co-treated with Dietary Fats] results in increased expression of FASN protein] (PMID 32259528)
- Atorvastatin promotes the reaction [dapagliflozin inhibits the reaction [[Dietary Fats co-treated with Fructose] results in decreased expression of GJA1 protein]] (PMID 34939712)
- dapagliflozin inhibits the reaction [[Dietary Fats co-treated with Fructose] results in decreased expression of GJA1 protein] (PMID 34939712)
- [dapagliflozin co-treated with Atorvastatin] inhibits the reaction [[Fructose co-treated with Dietary Fats] results in increased expression of GPT protein] (PMID 32259528)
- dapagliflozin inhibits the reaction [Arsenic Trioxide results in increased expression of GPT protein] (PMID 38070468)
- dapagliflozin inhibits the reaction [[Fructose co-treated with Dietary Fats] results in increased expression of GPT protein] (PMID 32259528)
- dapagliflozin inhibits the reaction [Streptozocin results in increased expression of GPT protein] (PMID 37352119)
- dapagliflozin inhibits the reaction [Sorafenib results in decreased expression of GPX4 protein] (PMID 38884142)
- dapagliflozin inhibits the reaction [Colistin results in decreased expression of GSR protein] (PMID 33882723)
- taxifolin promotes the reaction [dapagliflozin inhibits the reaction [Colistin results in decreased expression of GSR protein]] (PMID 33882723)
- dapagliflozin inhibits the reaction [[Streptozocin co-treated with Fructose] results in increased expression of HAVCR1 protein] (PMID 30551545)
- dapagliflozin promotes the reaction [Metformin inhibits the reaction [[Streptozocin co-treated with Fructose] results in increased expression of HAVCR1 protein]] (PMID 30551545)
- Metformin promotes the reaction [dapagliflozin inhibits the reaction [[Streptozocin co-treated with Fructose] results in increased expression of HAVCR1 protein]] (PMID 30551545)
- dapagliflozin inhibits the reaction [Sorafenib results in increased secretion of HMGB1 protein] (PMID 38884142)
- dapagliflozin inhibits the reaction [Trinitrobenzenesulfonic Acid results in increased expression of HMGB1 protein] (PMID 33412153)
- [Atorvastatin co-treated with dapagliflozin] inhibits the reaction [[Fructose co-treated with Dietary Fats] results in decreased expression of HMOX1 protein] (PMID 32259528)
- dapagliflozin inhibits the reaction [Arsenic Trioxide results in decreased activity of HMOX1 protein] (PMID 38070468)
- dapagliflozin inhibits the reaction [Doxorubicin results in decreased expression of HMOX1 mRNA] (PMID 38997059)
- dapagliflozin inhibits the reaction [[Fructose co-treated with Dietary Fats] results in decreased expression of HMOX1 protein] (PMID 32259528)
- dapagliflozin inhibits the reaction [Trinitrobenzenesulfonic Acid results in decreased expression of HMOX1 protein] (PMID 33412153)
- dapagliflozin inhibits the reaction [IL1B protein results in increased expression of HSPA5 mRNA] (PMID 37741535)
- dapagliflozin inhibits the reaction [Arsenic Trioxide results in decreased expression of IL10 protein] (PMID 38070468)
- dapagliflozin inhibits the reaction [Trinitrobenzenesulfonic Acid results in decreased expression of IL10 protein] (PMID 33412153)
- dapagliflozin inhibits the reaction [Colistin results in increased expression of IL15 protein] (PMID 33882723)
- taxifolin promotes the reaction [dapagliflozin inhibits the reaction [Colistin results in increased expression of IL15 protein]] (PMID 33882723)
- [dapagliflozin co-treated with Atorvastatin] inhibits the reaction [[Dietary Fats co-treated with Fructose] results in increased expression of IL1B protein] (PMID 34939712)
- dapagliflozin inhibits the reaction [Arsenic Trioxide results in increased expression of IL1B protein] (PMID 38070468)
- dapagliflozin inhibits the reaction [IL1B protein results in decreased expression of SIRT1 mRNA] (PMID 37741535)
- dapagliflozin inhibits the reaction [IL1B protein results in decreased expression of SIRT1 protein] (PMID 37741535)
- dapagliflozin inhibits the reaction [IL1B protein results in increased expression of MMP13 protein] (PMID 37741535)
- [SRT1460 co-treated with dapagliflozin] inhibits the reaction [IL1B protein results in increased expression of MMP13 protein] (PMID 37741535)
- Thapsigargin inhibits the reaction [dapagliflozin inhibits the reaction [IL1B protein results in decreased expression of SIRT1 mRNA]] (PMID 37741535)
- Thapsigargin inhibits the reaction [dapagliflozin inhibits the reaction [IL1B protein results in increased expression of MMP13 protein]] (PMID 37741535)
- dapagliflozin inhibits the reaction [Arsenic Trioxide results in increased expression of IL6 protein] (PMID 38070468)
- dapagliflozin inhibits the reaction [Doxorubicin results in increased expression of IL6 protein] (PMID 38997059)
- [dapagliflozin co-treated with Atorvastatin] inhibits the reaction [[Dietary Fats co-treated with Fructose] results in increased expression of INS1 protein] (PMID 34939712)
- dapagliflozin inhibits the reaction [[Dietary Fats co-treated with Fructose] results in increased expression of INS1 protein] (PMID 34939712)
- dapagliflozin inhibits the reaction [Dietary Fats results in increased expression of INS1 protein] (PMID 28807765)
- dapagliflozin promotes the reaction [Vildagliptin inhibits the reaction [Dietary Fats results in increased expression of INS1 protein]] (PMID 28807765)
- [dapagliflozin co-treated with Vildagliptin] inhibits the reaction [Dietary Fats results in decreased phosphorylation of INSR protein] (PMID 28807765)
- dapagliflozin inhibits the reaction [Dietary Fats results in decreased phosphorylation of INSR protein] (PMID 28807765)
- dapagliflozin inhibits the reaction [[Dietary Fats co-treated with Streptozocin] results in decreased phosphorylation of JAK2 protein] (PMID 34391751)
- dapagliflozin inhibits the reaction [Doxorubicin results in increased expression of KEAP1 mRNA] (PMID 38997059)
- [dapagliflozin co-treated with Atorvastatin] inhibits the reaction [[Fructose co-treated with Dietary Fats] results in increased expression of LCN2 protein] (PMID 32259528)
- dapagliflozin inhibits the reaction [[Fructose co-treated with Dietary Fats] results in increased expression of LCN2 protein] (PMID 32259528)
- dapagliflozin inhibits the reaction [[Streptozocin co-treated with Fructose] results in increased expression of LCN2 protein] (PMID 30551545)
- [dapagliflozin co-treated with Atorvastatin] inhibits the reaction [[Dietary Fats co-treated with Fructose] results in increased lipidation of MAP1LC3B protein] (PMID 34939712)
- dapagliflozin inhibits the reaction [Arsenic Trioxide results in increased expression of MAP1LC3B protein] (PMID 38070468)
- dapagliflozin inhibits the reaction [Streptozocin results in decreased expression of MAP1LC3B mRNA] (PMID 37352119)
- dapagliflozin inhibits the reaction [Colistin results in increased activity of MAPK8 protein] (PMID 33882723)
- dapagliflozin inhibits the reaction [Arsenic Trioxide results in decreased expression of MDM2 mRNA] (PMID 38070468)
- dapagliflozin inhibits the reaction [Arsenic Trioxide results in increased expression of MIR122 mRNA] (PMID 38070468)
- dapagliflozin inhibits the reaction [Streptozocin results in increased expression of MIR192 mRNA] (PMID 37352119)
- dapagliflozin inhibits the reaction [Arsenic Trioxide results in increased expression of MIR21 mRNA] (PMID 38070468)
- dapagliflozin inhibits the reaction [Streptozocin results in increased expression of MIR21 mRNA] (PMID 37352119)
- dapagliflozin inhibits the reaction [Streptozocin results in increased expression of MMP2 mRNA] (PMID 37352119)
- dapagliflozin inhibits the reaction [Arsenic Trioxide results in increased activity of MPO protein] (PMID 38070468)
- dapagliflozin inhibits the reaction [Trinitrobenzenesulfonic Acid results in increased activity of MPO protein] (PMID 33412153)
- [dapagliflozin co-treated with Atorvastatin] inhibits the reaction [[Dietary Fats co-treated with Fructose] results in increased expression of and results in increased phosphorylation of MTOR protein] (PMID 34939712)
- dapagliflozin inhibits the reaction [Arsenic Trioxide results in increased phosphorylation of MTOR protein] (PMID 38070468)
- dapagliflozin inhibits the reaction [Trinitrobenzenesulfonic Acid results in increased phosphorylation of MTOR protein] (PMID 33412153)
- [Atorvastatin co-treated with dapagliflozin] inhibits the reaction [[Fructose co-treated with Dietary Fats] results in increased expression of NFE2L2 protein] (PMID 32259528)
- dapagliflozin inhibits the reaction [Colistin results in decreased expression of NFE2L2 protein] (PMID 33882723)
- dapagliflozin inhibits the reaction [Doxorubicin results in decreased expression of NFE2L2 protein] (PMID 38997059)
- dapagliflozin inhibits the reaction [[Fructose co-treated with Dietary Fats] results in increased expression of NFE2L2 protein] (PMID 32259528)
- dapagliflozin inhibits the reaction [Streptozocin results in decreased expression of NFE2L2 mRNA] (PMID 37352119)
- dapagliflozin inhibits the reaction [Trinitrobenzenesulfonic Acid affects the expression of NFE2L2 protein] (PMID 33412153)
- taxifolin promotes the reaction [dapagliflozin inhibits the reaction [Colistin results in decreased expression of NFE2L2 protein]] (PMID 33882723)
- dapagliflozin inhibits the reaction [Doxorubicin results in increased expression of NFKB1 mRNA] (PMID 38997059)
- dapagliflozin inhibits the reaction [Colistin results in decreased expression of NGF protein] (PMID 33882723)
- taxifolin promotes the reaction [dapagliflozin inhibits the reaction [Colistin results in decreased expression of NGF protein]] (PMID 33882723)
- [dapagliflozin co-treated with Atorvastatin] inhibits the reaction [[Dietary Fats co-treated with Fructose] results in increased expression of NLRP3 protein] (PMID 34939712)
- dapagliflozin inhibits the reaction [Arsenic Trioxide results in increased activity of NOX1 protein] (PMID 38070468)
- dapagliflozin inhibits the reaction [[Streptozocin co-treated with Fructose] results in decreased expression of NPHS1 mRNA] (PMID 30551545)
- dapagliflozin inhibits the reaction [Colistin results in increased activity of OGA protein] (PMID 33882723)
- dapagliflozin inhibits the reaction [[Streptozocin co-treated with Fructose] results in increased expression of and results in increased secretion of OGA protein] (PMID 30551545)
- [taxifolin co-treated with dapagliflozin] inhibits the reaction [Colistin results in increased activity of OGA protein] (PMID 33882723)
- dapagliflozin inhibits the reaction [Arsenic Trioxide results in increased phosphorylation of PIK3R1 protein] (PMID 38070468)
- [dapagliflozin co-treated with Atorvastatin] inhibits the reaction [[Dietary Fats co-treated with Fructose] results in increased expression of PLIN2 protein] (PMID 34939712)
- [dapagliflozin co-treated with Atorvastatin] inhibits the reaction [[Fructose co-treated with Dietary Fats] results in decreased expression of PPARA protein] (PMID 32259528)
- dapagliflozin inhibits the reaction [Doxorubicin results in decreased expression of PPARG protein] (PMID 38997059)
- [Atorvastatin co-treated with dapagliflozin] inhibits the reaction [[Fructose co-treated with Dietary Fats] results in decreased expression of PPARGC1A protein] (PMID 32259528)
- dapagliflozin inhibits the reaction [[Fructose co-treated with Dietary Fats] results in decreased expression of PPARGC1A protein] (PMID 32259528)
- [Atorvastatin co-treated with dapagliflozin] inhibits the reaction [[Fructose co-treated with Dietary Fats] results in increased expression of and results in increased phosphorylation of PRKCA protein] (PMID 32259528)
- [Atorvastatin co-treated with dapagliflozin] inhibits the reaction [[Fructose co-treated with Dietary Fats] results in decreased expression of PRKCZ protein] (PMID 32259528)
- dapagliflozin inhibits the reaction [[Fructose co-treated with Dietary Fats] results in decreased expression of PRKCZ protein] (PMID 32259528)
- dapagliflozin inhibits the reaction [Arsenic Trioxide results in decreased expression of PTEN mRNA] (PMID 38070468)
- [dapagliflozin co-treated with Atorvastatin] inhibits the reaction [[Dietary Fats co-treated with Fructose] results in increased expression of PTGS2 protein] (PMID 34939712)
- [dapagliflozin co-treated with Atorvastatin] inhibits the reaction [[Dietary Fats co-treated with Fructose] results in increased expression of RELA protein] (PMID 34939712)
- [dapagliflozin co-treated with Vildagliptin] inhibits the reaction [Dietary Fats results in increased phosphorylation of RELA protein] (PMID 28807765)
- dapagliflozin inhibits the reaction [Colistin results in increased expression of RELA protein] (PMID 33882723)
- dapagliflozin inhibits the reaction [Dietary Fats results in increased phosphorylation of RELA protein] (PMID 28807765)
- dapagliflozin inhibits the reaction [Trinitrobenzenesulfonic Acid results in increased phosphorylation of RELA protein] (PMID 33412153)
- taxifolin promotes the reaction [dapagliflozin inhibits the reaction [Colistin results in increased expression of RELA protein]] (PMID 33882723)
- [dapagliflozin co-treated with Atorvastatin] inhibits the reaction [[Dietary Fats co-treated with Fructose] results in decreased expression of SIRT1 protein] (PMID 34939712)
- dapagliflozin inhibits the reaction [Sorafenib results in decreased expression of SLC7A11 protein] (PMID 38884142)
- dapagliflozin inhibits the reaction [Arsenic Trioxide results in decreased expression of SOCS3 mRNA] (PMID 38070468)
- dapagliflozin inhibits the reaction [Arsenic Trioxide results in decreased expression of SOCS3 protein] (PMID 38070468)
- [dapagliflozin co-treated with Atorvastatin] inhibits the reaction [[Dietary Fats co-treated with Fructose] results in increased expression of SQSTM1 protein] (PMID 34939712)
